Enzyme: arsenate reductase (azurin)
EC 1.20.9.1
Class: Oxidoreductases > Acting on phosphorus or arsenic in donors > With a copper protein as acceptor
Systematic name: arsenite:azurin oxidoreductase
Also called: arsenite oxidase (ambiguous)

[Reaction]
- arsenite + H2O + 2 oxidized azurin = arsenate + 2 reduced azurin + 2 H+

[Reactions in KEGG]
- Arsenite + H2O + 2 Ferricytochrome c <=> Arsenate ion + 2 Ferrocytochrome c + 2 H+ (R09787)
- Arsenite + H2O + 2 Oxidized azurin <=> Arsenate ion + 2 Reduced azurin + 2 H+ (R05751)

[Substrates]
- arsenite; H2O; oxidized azurin

[Products]
- arsenate; reduced azurin; H+

[Comment]
- Contains a molybdopterin centre comprising two molybdopterin guanosine dinucleotide cofactors bound to molybdenum, a [3Fe-4S] cluster and a Rieske-type [2Fe-2S] cluster. Isolated from beta-proteobacteria. Also uses a c-type cytochrome or O2 as acceptors.

[Orthologs]
- arsenite oxidase small subunit (aoxA, K08355)
- arsenite oxidase large subunit (aoxB, K08356)

[History]
- EC 1.20.9.1 created 2001 as EC 1.20.98.1, transferred 2011 to EC 1.20.9.1

[References]
- Anderson GL et al. The purification and characterization of arsenite oxidase from Alcaligenes faecalis, a molybdenum-containing hydroxylase. J Biol Chem 267:23674-82 (1992) PMID:1331097
- Ellis PJ et al. Crystal structure of the 100 kDa arsenite oxidase from Alcaligenes faecalis in two crystal forms at 1.64 A and 2.03 A. Structure 9:125-32 (2001) PMID:11250197
